Necrotic Tissue
Key event 1548, AOP-Wiki

Level of organisation: Tissue
Upstream events: Increase, Cell injury/death
Downstream events: Liver Injury

Part of:
- Mitochondrial complex inhibition leading to liver injury (AOP 273, as adverse outcome)
- IKK complex inhibition leading to liver injury (AOP 278, as adverse outcome)

How it works:
Taxa = necrotic tissue in the liver
During the process of towards necrotic tissue, too many cells die. In practice it is difficult to distinguish separate forms of cell death (apoptosis, necrosis and necroptosis), especially in vivo.

How it is measured or detected:
Histopathology: performed on tissue sections
· Hematoxylin (nuclei) and eosin staining: determine morphology
· TUNEL staining: cell death
https://medical-dictionary.thefreedictionary.com/Necrotic+tissue
https://livertox.nih.gov/Phenotypes_ahn.html
(Weng et al. 2015)
(Guicciardi et al. 2013)

References:
Guicciardi, M.E. et al., 2013. Apoptosis and Necrosis in the Liver. Comprehensive Physiology, 3(2), pp.977–1010. Available at: http://www.pubmedcentral.nih.gov/articlerender.fcgi?artid=3867948&tool=pmcentrez&rendertype=abstract.
Weng, H. et al., 2015. Two sides of one coin: Massive hepatic necrosis and progenitor cell-mediated regeneration in acute liver failure. Frontiers in Physiology, 6(MAY), pp.1–12.